Reaction: secalciferol (MNXM1101169) + O2 (MNXM735438) + 2 a reduced  adrenodoxin (MNXM804) = calcitetrol (MNXM1104507) + an oxidized adrenodoxin (MNXM1195) + H2O (WATER)
Not balanced or not checked.
Compounds:
- secalciferol (MNXM1101169; chebi:28818), C27H44O3, charge 0, SMILES C=C1CC[C@H](O)C/C1=C/C=C1\CCC[C@]2(C)[C@@H]([C@H](C)CC[C@@H](O)C(C)(C)O)CC[C@@H]12
- O2 (MNXM735438; chebi:15379), O2, charge 0, SMILES O=O
- a reduced  adrenodoxin (MNXM804; metacycM:Reduced-adrenal-ferredoxins), Fe2S2*8, charge 1, SMILES [*][*][Fe+2]1([*][*])[S-2][Fe+3]([*][*])([*][*])[S-2]1
- calcitetrol (MNXM1104507; chebi:47799), C27H44O4, charge 0, SMILES C=C1/C(=C\C=C2/CCC[C@]3(C)[C@@H]([C@H](C)CC[C@@H](O)C(C)(C)O)CC[C@@H]23)C[C@@H](O)C[C@@H]1O
- an oxidized adrenodoxin (MNXM1195; metacycM:Oxidized-adrenal-ferredoxins), Fe2S2*8, charge 2, SMILES [*][*][Fe+3]1([*][*])[S-2][Fe+3]([*][*])([*][*])[S-2]1
- H2O (WATER; mnx:WATER), H2O, charge 0, SMILES [H]O[H]

The same reaction in each source database:
- KEGG: Secalciferol + 2 Reduced adrenal ferredoxin + 2 H+ + Oxygen <=> Calcitetrol + Oxidized adrenal ferredoxin + H2O

Names: secalciferol,adrenodoxin:oxygen oxidoreductase (1-hydroxylating); calcidiol 1-monooxygenase
EC numbers: 1.14.15.18 (calcidiol 1-monooxygenase)
Source identifiers: KEGG R11324
MetaNetX MNXR114621
